chorismate biosynthesis from 3-dehydroquinate

Organism: Arabidopsis thaliana
Source: AraCyc 15.0

Identifier: PWY-6163
Pathway class: Chorismate Biosynthesis
Linked pathways: 3-dehydroquinate -> 3-dehydroquinate biosynthesis I
Evidence: experimental
References: PMID 3481024

Summary:
Background

In this pathway chorismate is synthesized from 3-dehydroquinate. The pathway is found in prokaryotes (both bacteria and archaea) and several eukaryotes, including ascomycete fungi, apicomplexans, plants and algae [PMID 16963634]. However, it's starting point, 3-dehydroquinate, can be synthesized in different routes. In most microorganisms it is synthesized from D-erythrose 4-phosphate (see 3-dehydroquinate biosynthesis I), but the methanogens of the Euryarchaeota phylum utilize an alternative route [PMID 15182204] (see 3-dehydroquinate biosynthesis II (archaea)). 

Chorismate is an intermediate in the synthesis of the three aromatic amino acids: L-phenylalanine, L-tyrosine and L-tryptophan. These amino acids serve as substrates in other pathways for secondary metabolites such as alkaloids, flavonoids, lignin, coumarin, indole derivatives and other phenolic compounds [PMID 22296303]. 

Shikimate is an important intermediate in the chorismate biosynthetic pathway. It was first isolated from Japanese star anise. Shikimate is used for the production of some antiviral drugs used to halt the spread of the flu virus, but as a biosynthetic intermediate, it is usually not found in high concentrations in organisms. Shikimate can be easily harvested from the needles of several species of pine trees, and biosynthetic pathways in E. coli have been enhanced to obtain sufficient amounts of the metabolite for commercial use. 

About this Pathway

3-deoxy-d-arabino-heptulosonate 7-phosphate synthase (DAHP synthase) catalyzes the condensation of phosphoenolpyruvate and D-erythrose 4-phosphate to form 3-deoxy-D-arabino-heptulosonate 7-phosphate (DAHP). It is a crucial enzyme that controls flux through the chorismate pathway in plants [PMID 22296303]. Three different isoforms of the enzyme encoded by aroF, aroG and aroH are expressed in E. coli and these enzymes are subject to feedback inhibition by the aromatic amino acids produced [PMID 4884590].

3-dehydroquinate synthase catalyzes the transformation of DAHP to 3-dehydroquinate (DHQ). While this reaction requires NAD as a cofactor, there is no net use of NAD as the reaction regenerates it. 3-dehydroquinate dehydratase hydrolyzes DHQ to 3-dehydroshikimate which is subsequently reduced to shikimate by shikimate dehydrogenase. Shikimate kinase catalyzes the fifth reaction in chorismate biosynthesis. The kinase forms a complex with the bifunctional DAHP synthase-chorismate mutase enzyme. The complex may serve as a regulatory unit [PMID 170268].

5-enolpyruvoylshikimate-3-phosphate synthase catalyzes the penultimate step in chorismate biosynthesis. The synthase is activated by ammonium ions and exhibits allosteric behavior. Glyphosate (N-phosphonomethyl glycine) acts as a competitive inhibitor with respect to PEP and as a partial uncompetitive inhibitor with respect to shikimate 3-P [PMID 3111378, 7744055, 7589547].

Chorismate synthase acts in the shikimate pathway. It catalyses the conversion of 5-enolpyruvylshikimate 3-phosphate into chorismate, the key branch-point intermediate in aromatic biosynthesis.

Reaction steps:
1. shikimate + NAD(P)+ => 3-dehydroshikimate + NAD(P)H + H+ (EC 1.1.1.282; RXN-7968)
   no enzyme is linked to this step in the database
   follows step 3
2. 3-dehydroquinate => H2O + 3-dehydroshikimate (EC 4.2.1.10; 3-DEHYDROQUINATE-DEHYDRATASE-RXN)
   enzyme: dehydroquinate dehydratase, encoded by AT3G06350.1; evidence: author statement, experimental, PMID 16784230
3. H+ + 3-dehydroshikimate + NADPH => NADP+ + shikimate (EC 1.1.1.25; SHIKIMATE-5-DEHYDROGENASE-RXN)
   enzyme: shikimate dehydrogenase, encoded by AT3G06350.1; Km NADP+ 131 µM, shikimate 685 µM; evidence: experimental, PMID 16784230. Note: The kcat for shikimate is 428 +/- 10 s^-1 and 399 +/- 16 s^-1 for NADP+. The kcat / KM for shikimate is 624 x 10^3 s^-1 M^-1 and 3046 x 10^3 s^-1 M^-1 for NADP+ [PMID 16784230].
   follows step 1
4. shikimate + ATP => H+ + shikimate 3-phosphate + ADP (EC 2.7.1.71; SHIKIMATE-KINASE-RXN)
   enzyme: shikimate kinase, encoded by SK2 (AT4G39540.3); cofactors: Mg2+; Km ATP 247 µM, shikimate 422 µM; evidence: experimental, PMID 19057671. Note: A recombinant form of this enzyme was characterized that lacked the first 55 amino acids, which are predicted to be part of a chloroplast N-terminal transit peptide. The approximate molecular mass of the truncated protein was 27.5 kDa [PMID 19057671].  The kcat for shikimate was 136.06 +/- 4.97 s^-1 and for ATP was 148.57 +/- 5.04 s^-1 [PMID 19057671].
   enzyme: shikimate kinase, encoded by SK1 (AT2G21940.4); cofactors: Mg2+; Km ATP 218 µM, shikimate 648 µM; evidence: experimental, PMID 19057671. Note: A recombinant form of this enzyme was characterized that lacked the first 55 amino acids, which are predicted to be part of a chloroplast N-terminal transit peptide. The approximate molecular mass of the truncated protein was 27.8 kDa [PMID 19057671].  The kcat for shikimate was 148.45 +/- 2.32 s^-1 and for ATP was 162.43 +/- 3.01 s^-1 [PMID 19057671].
5. shikimate 3-phosphate + phosphoenolpyruvate => 5-enolpyruvoyl-shikimate 3-phosphate + phosphate (EC 2.5.1.19; 2.5.1.19-RXN)
   enzyme: 3-phosphoshikimate 1-carboxyvinyltransferase, encoded by AT1G48860.1; evidence: computational
   enzyme: 3-phosphoshikimate 1-carboxyvinyltransferase, encoded by EPSP (AT2G45300.1); evidence: experimental, PMID 3481024
6. 5-enolpyruvoyl-shikimate 3-phosphate => phosphate + chorismate (EC 4.2.3.5; CHORISMATE-SYNTHASE-RXN)
   enzyme: chorismate synthase, encoded by AT1G48850.1; evidence: computational

Genes (6): MEE32, SK2, SK1, AT1G48860, AT2G45300, EMB1144
